tkv
Organism: Drosophila melanogaster

Ligands in cell-cell communication lists:
Actbeta (Inhibin beta chain): listed by FlyPhoneDB, FlyPhoneDB2; TGF beta signaling pathway; high rank; annotation
daw (Protein dawdle): listed by FlyPhoneDB, FlyPhoneDB2; TGF beta signaling pathway; high rank; annotation
dpp (Protein decapentaplegic): listed by FlyPhoneDB, FlyPhoneDB2; TGF beta signaling pathway; high rank; annotation
gbb (Protein 60A): listed by FlyPhoneDB, FlyPhoneDB2; TGF beta signaling pathway; high rank; annotation
mav: listed by FlyPhoneDB, FlyPhoneDB2; TGF beta signaling pathway; high rank; annotation
myo: listed by FlyPhoneDB, FlyPhoneDB2; TGF beta signaling pathway; high rank; annotation
scw (Protein screw): listed by FlyPhoneDB, FlyPhoneDB2; TGF beta signaling pathway; high rank; annotation
BomS3 (Bomanin Short 3): listed by FlyPhoneDB2; other; low rank; prediction
BomS5 (Bomanin Short 5): listed by FlyPhoneDB2; other; low rank; prediction
BomS6 (Bomanin Short 6): listed by FlyPhoneDB2; other; low rank; prediction
CG16995: listed by FlyPhoneDB2; other; low rank; prediction
Drs (Drosomycin): listed by FlyPhoneDB2; other; low rank; prediction
Ilp4 (Insulin-like peptide 4): listed by FlyPhoneDB2; other; low rank; prediction
Ilp7 (Insulin-like peptide 7): listed by FlyPhoneDB2; other; low rank; prediction